EC 2.1.1.239: L-olivosyl-oleandolide 3-O-methyltransferase (BRENDA)
Reaction: S-adenosyl-L-methionine + L-olivosyl-oleandolide = S-adenosyl-L-homocysteine + L-oleandrosyl-oleandolide
Class: Transferases > Transferring one-carbon groups > Methyltransferases
Synonyms: OleY
KEGG pathways: Biosynthesis of 12-, 14- and 16-membered macrolides; Biosynthesis of secondary metabolites
MetaCyc pathways: oleandomycin biosynthesis

Rodríguez, L.; Rodríguez, D.; Olano, C.; Brana, A.F.; Mendez, C.; Salas, J.A. Functional analysis of OleY L-oleandrosyl 3-O-methyltransferase of the oleandomycin biosynthetic pathway in Streptomyces antibioticus (2001), J. Bacteriol., 183, 5358-5363.
Organisms: Streptomyces antibioticus
Protein: oleY (O87833)
Natural substrates and products: S-adenosyl-L-methionine + L-olivosyl-erythronolide B -> S-adenosyl-L-homocysteine + L-oleandrosyl-erythronolide B (the enzyme is involved in biosynthesis of the macrolide antibiotic oleandomycin)
Substrates and products: no bioconversion is observed when other glycosylated macrolide antibiotics (spiramycin, niddamycin, carbomycin) are added to cultures of Streptomyces albus NAG2(pLR14b-4). These three macrolides contain L-mycarose moieties with a free 3-hydroxy group but are not methylated by OleY; S-adenosyl-L-methionine + L-mycarosyl-erythronolide B -> S-adenosyl-L-homocysteine + ? (poor substrate); S-adenosyl-L-methionine + L-olivosyl-erythronolide B -> S-adenosyl-L-homocysteine + L-oleandrosyl-erythronolide B; S-adenosyl-L-methionine + L-rhamnosyl-erythronolide B -> S-adenosyl-L-homocysteine + ?
Metals and ions: Co2+ (0.1 mM, 11fold stimulation of activity); Fe2+ (0.1 mM, 1.5fold stimulation of activity); Mg2+ (0.1 mM, 3.5fold stimulation of activity); Mn2+ (0.1 mM, 7fold stimulation of activity); Zn2+ (0.1 mM, 5fold stimulation of activity)
Inhibitors (-): Cu2+ (0.1 mM, strong inhibition); EDTA (1 mM, strong inhibition); Hg2+ (0.1 mM, strong inhibition)
Specific activity: 0.00000256 µmol/min/mg (pH 8.0, 30°C)
Subunits: dimer (2 * 43000, SDS-PAGE)
Molecular weight: 43000 Da (2 * 43000, SDS-PAGE); 87000 Da (gel filtration)
pH optimum: 7.2-7.6; 8 (assay at)
pH range: 6.5-7.8 (pH 6.5: about 60% of maximal activity, pH 7.8: about 60% of maximal activity)
Temperature optimum: 30 °C (assay at)
Storage: -70°C, enzyme keeps most of the activity after 30 days
Cloning: overexpression in Escherichia coli as inclusion bodies and in Streptomyces lividans or Streptomyces albus as soluble protein
Names used: OleY